linarin
Rattus norvegicus, Comparative Toxicogenomics Database, MeSH C008282

Interactions in context:
- [Luteolin co-treated with linarin] results in increased expression of NOS3 protein modified form (PMID 29052401)

Effects on cell and tissue processes:
- [Luteolin co-treated with linarin] results in increased activation of protein kinase B activity, in Aorta, Thoracic (PMID 29052401)
- [Luteolin co-treated with linarin] inhibits the reaction [Norepinephrine results in increased positive regulation of vasoconstriction], in Aorta, Thoracic (PMID 29052401)
